Organism: Homo sapiens
Source: CollecTRI2
Regulator class: candidate transcription cofactor
Content: signed links from curated resources and from text mining of abstracts (ExTRI2); counts in brackets are statements of an increase or a decrease

Activated targets (106):
- ACTA1 (actin alpha 1, skeletal muscle): ExTRI2; PMID 23682982
- ADAMTS1 (ADAM metallopeptidase with thrombospondin type 1 motif 1): ExTRI2; PMID 20105291
- ADAMTS4 (ADAM metallopeptidase with thrombospondin type 1 motif 4): ExTRI2; PMID 20105291
- ADAMTS5 (ADAM metallopeptidase with thrombospondin type 1 motif 5): ExTRI2; PMID 20105291
- AGER (advanced glycosylation end-product specific receptor): ExTRI2 (2 up, 0 down); PMID 30207227, 23682982, 18403730, 29902210
- AKT1 (AKT serine/threonine kinase 1): ExTRI2 (5 up, 1 down); PMID 33203795, 30288106, 28550118, 26933915, 37907196
- ALDH1A1 (aldehyde dehydrogenase 1 family member A1): ExTRI2; PMID 35078784
- ANXA2 (annexin A2): ExTRI2; PMID 24825356
- ARG1 (arginase 1): ExTRI2 (2 up, 0 down); PMID 38206470
- BACE1 (beta-secretase 1): ExTRI2; PMID 23223301
- BCL2 (BCL2 apoptosis regulator): ExTRI2 (3 up, 2 down); PMID 37949322, 30288106, 38110349, 28276321, 32174780, 32167384
- BGN (biglycan): ExTRI2; PMID 24825356
- BSG (basigin (Ok blood group)): ExTRI2 (2 up, 0 down); PMID 27808344, 23135911, 24655664
- CASP1 (caspase 1): ExTRI2; PMID 36277145
- CASP3 (caspase 3): ExTRI2 (2 up, 0 down); PMID 33734570, 27459393
- CASP9 (caspase 9): ExTRI2; PMID 27459393
- CCL2 (C-C motif chemokine ligand 2): ExTRI2 (8 up, 0 down); PMID 16573830, 34447377, 22127564, 31322196, 32964723, 32174780, 27577740
- CCL3 (C-C motif chemokine ligand 3): ExTRI2; PMID 34447377
- CCL5 (C-C motif chemokine ligand 5): ExTRI2; PMID 34447377
- CCN2 (cellular communication network factor 2): ExTRI2; PMID 24933320
- CCND1 (cyclin D1): ExTRI2; PMID 21375462
- CD274 (CD274 molecule): ExTRI2 (7 up, 3 down); PMID 34045609, 36810783, 30737486, 34374812, 9431627
- CD40 (CD40 molecule): ExTRI2; PMID 30381127
- CD63 (CD63 molecule): ExTRI2; PMID 20103766
- CD80 (CD80 molecule): ExTRI2 (3 up, 0 down); PMID 30381127, 22144572
- CD86 (CD86 molecule): ExTRI2 (3 up, 0 down); PMID 30381127, 22144572
- CDH5 (cadherin 5): ExTRI2; PMID 37978525
- CDKN2A (cyclin dependent kinase inhibitor 2A): ExTRI2; PMID 23423975
- CDKN2D (cyclin dependent kinase inhibitor 2D): ExTRI2; PMID 23423975
- CEACAM8 (CEA cell adhesion molecule 8): ExTRI2; PMID 20103766
- CMA1 (chymase 1): ExTRI2; PMID 24825356
- CR1 (complement C3b/C4b receptor 1 (Knops blood group)): ExTRI2; PMID 20103766
- CTNNB1 (catenin beta 1): ExTRI2 (3 up, 0 down); PMID 36755606, 35943255, 27737891
- CTSK (cathepsin K): ExTRI2; PMID 31605018, 21337316
- CXCL1 (C-X-C motif chemokine ligand 1): ExTRI2; PMID 24825356
- CXCL10 (C-X-C motif chemokine ligand 10): ExTRI2 (10 up, 1 down); PMID 25342131, 28951356, 28074060, 28424283, 22144572
- CXCL3 (C-X-C motif chemokine ligand 3): ExTRI2 (3 up, 0 down); PMID 24333183, 23241281
- CXCL8 (C-X-C motif chemokine ligand 8): ExTRI2 (17 up, 0 down); PMID 23682982, 28643937, 24796790, 27459393, 31184315, 22127564, 26038301, 31322196 and 5 more
- CYCS (cytochrome c, somatic): ExTRI2; PMID 33734570
- DCLK1 (doublecortin like kinase 1): ExTRI2; PMID 35943255
- DNAH8 (dynein axonemal heavy chain 8): ExTRI2; PMID 36717564
- ELK1 (ETS transcription factor ELK1): ExTRI2; PMID 21375462
- ENG (endoglin): ExTRI2; PMID 34412079
- ENO1 (enolase 1): ExTRI2 (2 up, 0 down); PMID 36755606
- FN1 (fibronectin 1): ExTRI2; PMID 32884282, 36777722
- FOXO1 (forkhead box O1): ExTRI2; PMID 30288106
- GSN (gelsolin): ExTRI2; PMID 24825356
- ICAM1 (intercellular adhesion molecule 1): ExTRI2 (3 up, 0 down); PMID 27849448, 33203795, 16573830
- IGKV2D-19 (immunoglobulin kappa variable 2D-19 (pseudogene)): ExTRI2; PMID 12652189
- IL17A (interleukin 17A): ExTRI2; PMID 28847516
- IL18 (interleukin 18): ExTRI2; PMID 36277145
- IL1B (interleukin 1 beta): ExTRI2 (18 up, 0 down); PMID 19248102, 23682982, 31605018, 17237603, 27577740, 35317450, 24470119, 27312849 and 7 more
- IL23A (interleukin 23 subunit alpha): ExTRI2 (2 up, 0 down); PMID 36921684
- IL2RA (interleukin 2 receptor subunit alpha): ExTRI2; PMID 30943376
- IL33 (interleukin 33): ExTRI2; PMID 25308296
- IL6 (interleukin 6): ExTRI2 (30 up, 1 down); PMID 32149126, 36072966, 28951356, 28643937, 23682982, 16573830, 36700196, 26315114 and 11 more
- ITGA5 (integrin subunit alpha 5): ExTRI2; PMID 24041228
- ITGAM (integrin subunit alpha M): ExTRI2 (2 up, 1 down); PMID 12529407, 12626582
- ITGB1 (integrin subunit beta 1): ExTRI2 (5 up, 0 down); PMID 32884282, 36979814
- ITGB2 (integrin subunit beta 2): ExTRI2; PMID 9570563
- LDHA (lactate dehydrogenase A): ExTRI2 (2 up, 0 down); PMID 36755606
- MAPK1 (mitogen-activated protein kinase 1): ExTRI2 (2 up, 0 down); PMID 30288106, 32167384, 16327171
- MAPK14 (mitogen-activated protein kinase 14): ExTRI2; PMID 28550118
- MAPK8 (mitogen-activated protein kinase 8): ExTRI2; PMID 32202636
- MID1 (midline 1): ExTRI2; PMID 35918733
- MMP12 (matrix metallopeptidase 12): ExTRI2; PMID 35116509
- MMP13 (matrix metallopeptidase 13): ExTRI2; PMID 20105291
- MMP2 (matrix metallopeptidase 2): ExTRI2 (3 up, 2 down); PMID 17328245, 28276321, 25236491
- MMP3 (matrix metallopeptidase 3): ExTRI2 (4 up, 0 down); PMID 37085626, 20105291, 32964723
- MMP7 (matrix metallopeptidase 7): ExTRI2 (4 up, 0 down); PMID 26137102, 28276321, 35116509
- MMP9 (matrix metallopeptidase 9): ExTRI2 (5 up, 2 down); PMID 38109838, 22864818, 35116509, 31798577, 32964723, 34447377
- MOK (MOK protein kinase): ExTRI2; PMID 32149126
- MPO (myeloperoxidase): ExTRI2 (2 up, 0 down); PMID 34447377, 18452188
- MTOR (mechanistic target of rapamycin kinase): ExTRI2; PMID 24670043
- MUC5AC (mucin 5AC, oligomeric mucus/gel-forming): ExTRI2 (3 up, 0 down); PMID 24975020, 29906464
- MVP (major vault protein): ExTRI2; PMID 30288106
- NANOG (Nanog homeobox): ExTRI2; PMID 30288106
- NFKBIA (NFKB inhibitor alpha): ExTRI2; PMID 32202636
- NLRP3 (NLR family pyrin domain containing 3): ExTRI2 (6 up, 0 down); PMID 33549095, 33754072, 23977231, 36277145, 30670444
- NOS2 (nitric oxide synthase 2): ExTRI2; PMID 20098622
- NR4A1 (nuclear receptor subfamily 4 group A member 1): ExTRI2; PMID 32434457
- PCNA (proliferating cell nuclear antigen): ExTRI2; PMID 37021214, 27020242
- PGK1 (phosphoglycerate kinase 1): ExTRI2 (2 up, 0 down); PMID 36755606
- PTK2 (protein tyrosine kinase 2): ExTRI2 (2 up, 0 down); PMID 32884282
- RAB10 (RAB10, member RAS oncogene family): ExTRI2; PMID 24825356
- S100A8 (S100 calcium binding protein A8): ExTRI2 (2 up, 1 down); PMID 26137102, 29949169, 22622474, 25485702, 33361205
- SAA3P (serum amyloid A3, pseudogene): ExTRI2; PMID 18820689
- SELE (selectin E): ExTRI2 (3 up, 0 down); PMID 10926878
- SELP (selectin P): ExTRI2; PMID 29301628
- SERPINA1 (serpin family A member 1): ExTRI2; PMID 24825356
- SHH (sonic hedgehog signaling molecule): ExTRI2; PMID 17050669
- SNAI1 (snail family transcriptional repressor 1): ExTRI2; PMID 37021214
- SNAI2 (snail family transcriptional repressor 2): ExTRI2; PMID 37021214
- SOCS3 (suppressor of cytokine signaling 3): ExTRI2; PMID 26296369
- TGFB1 (transforming growth factor beta 1): ExTRI2 (5 up, 2 down); PMID 37936894, 37907196, 22470535
- TLR2 (toll like receptor 2): ExTRI2; PMID 30391260
- TLR3 (toll like receptor 3): ExTRI2; PMID 26385519
- TLR4 (toll like receptor 4): ExTRI2 (18 up, 0 down); PMID 27228163, 33461587, 32298435, 17767165, 31184315, 37936894, 32149126, 35732707 and 7 more
- TMSB4X (thymosin beta 4 X-linked): ExTRI2; PMID 24825356
- TNF (tumor necrosis factor): ExTRI2 (11 up, 1 down); PMID 28951356, 27577740, 28983059, 29949169, 30558665, 35317450, 27481901, 20098622 and 3 more
- TNFSF11 (TNF superfamily member 11): ExTRI2 (4 up, 0 down); PMID 32149126
- TP53 (tumor protein p53): ExTRI2; PMID 15169789, 18480108, 16491126
- VCAN (versican): ExTRI2; PMID 31958317
- VDR (vitamin D receptor): ExTRI2; PMID 16462763
- VEGFA (vascular endothelial growth factor A): ExTRI2; PMID 34657351
- VIM (vimentin): ExTRI2 (3 up, 0 down); PMID 33203795, 24825356, 31059008

Repressed targets (37):
- CCL24 (C-C motif chemokine ligand 24): ExTRI2; PMID 30943376
- VCAM1 (vascular cell adhesion molecule 1): ExTRI2 (1 up, 1 down); PMID 16573830, 27849448
- ACAN (aggrecan): ExTRI2; PMID 20105291, 22127564
- PDCD1 (programmed cell death 1): ExTRI2 (2 up, 3 down); PMID 36810783, 30737486, 9431627
- BAX (BCL2 associated X, apoptosis regulator): ExTRI2 (1 up, 1 down); PMID 37949322, 33734570, 32167384
- IL4 (interleukin 4): ExTRI2 (0 up, 2 down); PMID 35317450, 25687448
- IL10 (interleukin 10): ExTRI2; PMID 35317450
- ADAMTS12 (ADAM metallopeptidase with thrombospondin type 1 motif 12): ExTRI2; PMID 31958317
- MME (membrane metalloendopeptidase): ExTRI2; PMID 22301734
- TNFRSF1A (TNF receptor superfamily member 1A): ExTRI2; PMID 34796426
- CDKN1A (cyclin dependent kinase inhibitor 1A): ExTRI2; PMID 27020242
- RHOC (ras homolog family member C): ExTRI2; PMID 24948111
- DCTN6 (dynactin subunit 6): ExTRI2; PMID 27020242
- PTGS2 (prostaglandin-endoperoxide synthase 2): ExTRI2 (1 up, 1 down); PMID 21375462, 32457723
- FLG (filaggrin): ExTRI2; PMID 31322196
- CXCL9 (C-X-C motif chemokine ligand 9): ExTRI2; PMID 22144572
- CDH1 (cadherin 1): ExTRI2 (1 up, 2 down); PMID 31059008, 24041228, 33203795
- NOS3 (nitric oxide synthase 3): ExTRI2; PMID 37163872
- CDH2 (cadherin 2): ExTRI2; PMID 24670043
- TWIST1 (twist family bHLH transcription factor 1): ExTRI2 (1 up, 1 down); PMID 37021214, 24670043
- CX3CL1 (C-X3-C motif chemokine ligand 1): ExTRI2; PMID 28969686
- CDC42 (cell division cycle 42): ExTRI2; PMID 15331440
- PDGFRA (platelet derived growth factor receptor alpha): ExTRI2; PMID 32903598
- IL13 (interleukin 13): ExTRI2; PMID 30943376
- EPO (erythropoietin): ExTRI2 (0 up, 4 down); PMID 28983059
- IFNG (interferon gamma): ExTRI2 (3 up, 2 down); PMID 28847516, 36681386, 37907196, 37844250
- IGHE (immunoglobulin heavy constant epsilon): ExTRI2; PMID 25687448
- OCLN (occludin): ExTRI2 (1 up, 2 down); PMID 33859068, 37978525, 30814850
- CCL11 (C-C motif chemokine ligand 11): ExTRI2; PMID 30943376
- FIP1L1 (factor interacting with PAPOLA and CPSF1): ExTRI2; PMID 32903598
- TJP1 (tight junction protein 1): ExTRI2 (1 up, 1 down); PMID 33859068, 24041228
- MYC (MYC proto-oncogene, bHLH transcription factor): ExTRI2; PMID 38110349
- MKI67 (marker of proliferation Ki-67): ExTRI2; PMID 24436096
- ATG9A (autophagy related 9A): ExTRI2 (0 up, 2 down); PMID 37723445
- MCL1 (MCL1 apoptosis regulator, BCL2 family member): ExTRI2; PMID 32174780
- CSF3 (colony stimulating factor 3): ExTRI2; PMID 24776746
- APP (amyloid beta precursor protein): ExTRI2 (1 up, 1 down); PMID 23223301, 34122996

Targets with no sign in the literature, given a positive sign by the database's default rules (14):
- ALOX5 (arachidonate 5-lipoxygenase): ExTRI2; PMID 32457723
- COL2A1 (collagen type II alpha 1 chain): ExTRI2; PMID 20105291
- F2RL1 (F2R like trypsin receptor 1): ExTRI2; PMID 16967049
- MDM2 (MDM2 proto-oncogene): ExTRI2; PMID 16491126
- MMP14 (matrix metallopeptidase 14): ExTRI2; PMID 20105291
- MMP8 (matrix metallopeptidase 8): ExTRI2; PMID 29212897
- NRG1 (neuregulin 1): ExTRI2; PMID 36437318
- S100B (S100 calcium binding protein B): ExTRI2; PMID 8934661
- SNCA (synuclein alpha): ExTRI2; PMID 35743221, 9224231
- SRC (SRC proto-oncogene, non-receptor tyrosine kinase): ExTRI2; PMID 36979814
- SYK (spleen associated tyrosine kinase): ExTRI2; PMID 36979814
- TIMP1 (TIMP metallopeptidase inhibitor 1): ExTRI2; PMID 20105291
- TIMP2 (TIMP metallopeptidase inhibitor 2): ExTRI2; PMID 20105291
- TIMP3 (TIMP metallopeptidase inhibitor 3): ExTRI2; PMID 20105291

Regulator: S100A9 (S100 calcium binding protein A9)
